Polypeptide chain elongation in Homo sapiens (Human)

Class: Protein biosynthesis

Member: Elongation factor G, mitochondrial, gene GFM1, UniProt Q96RP9, EC 3.6.5.-
  GTP + H2O => GDP + phosphate + H(+) [RHEA:19669] PMID:19716793
  Location: Mitochondrion
  Function: Mitochondrial GTPase that catalyzes the GTP-dependent ribosomal translocation step during translation elongation. During this step, the ribosome changes from the pre-translocational (PRE) to the post-translocational (POST) state as the newly formed A-site-bound peptidyl-tRNA and P-site-bound deacylated tRNA move to the P and E sites, respectively. Catalyzes the coordinated movement of the two tRNA molecules, the mRNA and conformational changes in the ribosome. Does not mediate the disassembly of ribosomes from messenger RNA at the termination of mitochondrial protein biosynthesis.
  Evidence for the pathway: experimental (PMID:19716793)
Member: Elongation factor Ts, mitochondrial, gene TSFM, UniProt P43897
  Location: Mitochondrion matrix
  Function: Associates with the EF-Tu.GDP complex and induces the exchange of GDP to GTP. It remains bound to the aminoacyl-tRNA.EF-Tu.GTP complex up to the GTP hydrolysis stage on the ribosome. Participates in mitochondrial translation (PubMed:27677415).
  Evidence for the pathway: by similarity
Member: Elongation factor Tu, mitochondrial, gene TUFM, UniProt P49411, EC 3.6.5.3
  GTP + H2O => GDP + phosphate + H(+) [RHEA:19669]
  Location: Mitochondrion matrix
  Evidence for the pathway: by similarity
